microRNA: hsa-miR-3140-3p
Species: Homo sapiens
Database: DIANA-TarBase

Experimentally supported targets (60):
- ABHD17C (abhydrolase domain containing 17C, depalmitoylase)
- AP3B1 (adaptor related protein complex 3 subunit beta 1)
- ASH1L (ASH1 like histone lysine methyltransferase)
- ATL3 (atlastin GTPase 3)
- BBS7 (Bardet-Biedl syndrome 7)
- BHLHE40 (basic helix-loop-helix family member e40)
- BIRC3 (baculoviral IAP repeat containing 3)
- BTG2 (BTG anti-proliferation factor 2)
- CAMKK2 (calcium/calmodulin dependent protein kinase kinase 2)
- CD83 (CD83 molecule)
- CDK6 (cyclin dependent kinase 6)
- CNOT12 (CCR4-NOT transcription complex subunit 12)
- CRK (CRK proto-oncogene, adaptor protein)
- DEGS1 (delta 4-desaturase, sphingolipid 1)
- DIPK1A (divergent protein kinase domain 1A)
- DNAJC13 (DnaJ heat shock protein family (Hsp40) member C13)
- DYNC2LI1 (dynein cytoplasmic 2 light intermediate chain 1)
- E2F7 (E2F transcription factor 7)
- ERV3-1 (endogenous retrovirus group 3 member 1, envelope)
- FH (fumarate hydratase)
- FNIP2 (folliculin interacting protein 2)
- GID8 (GID complex subunit 8 homolog)
- GOLT1B (golgi transport 1B)
- H2BC5 (H2B clustered histone 5)
- HAUS3 (HAUS augmin like complex subunit 3)
- HMGCR (3-hydroxy-3-methylglutaryl-CoA reductase)
- HNRNPA2B1 (heterogeneous nuclear ribonucleoprotein A2/B1)
- IL21R (interleukin 21 receptor)
- MACF1 (microtubule actin crosslinking factor 1)
- NMD3 (NMD3 ribosome export adaptor)
- PDP2 (pyruvate dehydrogenase phosphatase catalytic subunit 2)
- PIGH (phosphatidylinositol glycan anchor biosynthesis class H)
- PPP1CC (protein phosphatase 1 catalytic subunit gamma)
- PPP2R1B (protein phosphatase 2 scaffold subunit Abeta)
- PRKAR1A (protein kinase cAMP-dependent type I regulatory subunit alpha)
- RAMAC (RNA guanine-7 methyltransferase activating subunit)
- RICTOR (RPTOR independent companion of MTOR complex 2)
- SAMD9L (sterile alpha motif domain containing 9 like)
- SEC14L1 (SEC14 like lipid binding 1)
- SENP2 (SUMO specific peptidase 2)
- SLC7A11 (solute carrier family 7 member 11)
- SNRNP40 (small nuclear ribonucleoprotein U5 subunit 40)
- SNX29 (sorting nexin 29)
- SNX3 (sorting nexin 3)
- SOCS6 (suppressor of cytokine signaling 6)
- SPRED1 (sprouty related EVH1 domain containing 1)
- SSX2IP (SSX family member 2 interacting protein)
- STARD4 (StAR related lipid transfer domain containing 4)
- STRN (striatin)
- TET3 (tet methylcytosine dioxygenase 3)
- TMA16 (translation machinery associated 16 homolog)
- TPBG (trophoblast glycoprotein)
- TSPAN12 (tetraspanin 12)
- UBE2D2 (ubiquitin conjugating enzyme E2 D2)
- ZC3H12C (zinc finger CCCH-type containing 12C)
- ZFC3H1 (zinc finger C3H1-type containing)
- ZFHX2 (zinc finger homeobox 2)
- ZFP36 (ZFP36 zinc finger CCCH-type)
- ZFP36L1 (ZFP36 like 1 zinc finger CCCH-type)
- ZNF823 (zinc finger protein 823)
